MNXR201935: reaction in the MetaNetX namespace

Reaction: diphosphate + (E,E)-piperoyl-AMP = H(+) + (E,E)-piperate + ATP
Mass and charge balanced.
Compounds:
- diphosphate (MNXM11; chebi:33019), HO7P2, charge -3, SMILES [H]OP(=O)([O-])OP(=O)([O-])[O-]
- (E,E)-piperoyl-AMP (MNXM1377981; chebi:192833), C22H21N5O10P, charge -1, SMILES NC1=NC=NC2=C1N=CN2[C@@H]1O[C@H](COP(=O)([O-])OC(=O)/C=C/C=C/C2=CC=C3OCOC3=C2)[C@@H](O)[C@H]1O
- H(+) (MNXM1; mnx:PROTON), H, charge 1, SMILES [H+]
- (E,E)-piperate (MNXM31473; chebi:192831), C12H9O4, charge -1, SMILES O=C([O-])/C=C/C=C/C1=CC=C2OCOC2=C1
- ATP (MNXM3; chebi:30616), C10H12N5O13P3, charge -4, SMILES NC1=NC=NC2=C1N=CN2[C@@H]1O[C@H](COP(=O)([O-])OP(=O)([O-])OP(=O)([O-])[O-])[C@@H](O)[C@H]1O

The same reaction in each source database:
- Rhea 73575: (E,E)-piperate + ATP + H(+) = (E,E)-piperoyl-AMP + diphosphate
